EC 1.2.1.12: glyceraldehyde-3-phosphate dehydrogenase (phosphorylating) (BRENDA) (part 5 of 17)
Reaction: D-glyceraldehyde 3-phosphate + phosphate + NAD+ = 3-phospho-D-glyceroyl phosphate + NADH + H+
Function in Arabidopsis thaliana: physiological function (plastidial glyceraldehyde-3-phosphate dehydrogenase GAPCp is not functionally significant in photosynthetic cells, but GAPCp activity expression in root tips is necessary for primary root growth, its expression in heterotrophic cells of aerial parts and roots is necessary for plant growth and development. GAPCp is an important metabolic connector of carbon and nitrogen metabolism through the phosphorylated pathway of serine biosynthesis, role of the pathway in the control of plant growth and development, overview. 3-Phospho-D-glyceroyl phosphate is converted into acetyl-coA in plastids, which is used for the biosynthesis of fatty acids) [Anoman 2016]; malfunction (Tyr-Asp inhibition of glyceraldehyde 3-phosphate dehydrogenase affects plant redox metabolism. Tyr-Asp inhibits the activity of a key glycolytic enzyme, glyceraldehyde 3-phosphate dehydrogenase (GAPC), and redirects glucose toward pentose phosphate pathway (PPP) and NADPH production. Tyr-Asp supplementation improves the growth performance of both Arabidopsis and tobacco seedlings subjected to oxidative stress conditions. Neither the combination of Tyr and Asp nor the two other tested dipeptides, Ser-Leu and Gly-Pro, exhibit the bioactivity of Tyr-Asp. Tyr-Asp treatment, but neither the combination of amino acids nor the two other tested dipeptides improves plant performance under stress conditions. Tyr-Asp supplementation increases biomass of catechin-treated wild-type seedlings. The Tyr-Asp-associated stress tolerance is dependent on the inhibition of the GAPC1 and GAPC2 activities. Proteome characterization of the Tyr-Asp feeding experiment revealed changes in protein and redox metabolism consistent with the Tyr-Asp protein interactions beyond that with GAPC, Tyr-Asp affects redox and protein metabolism, phenotypes, overview) [Moreno 2021]; metabolism (in the cytosol, two different GAPDHs are involved in glycolysis, the phosphorylating NAD+-dependent GAPDH (GAPC1 and GAPC2; EC 1.2.1.12) and the non-phosphorylating, NADP+-dependent GAPDH (GAPN, EC 1.2.1.9). GAPN irreversibly oxidizes G3P to 3-phosphoglycerate (3PGA) and has no homology to GAPC. Besides their role in carbon assimilation and partitioning, phosphorylating GAPDHs (particularly, GAPC1 and GAPA1) have additional moonlighting functionalities) [Moreno 2021]; proteogenic dipeptides act as evolutionarily conserved small-molecule regulators at the nexus of stress, protein degradation, and metabolism [Moreno 2021]
Expression in Arabidopsis thaliana: isoform GAPC-1, expression is strong and ubiquitous, insensitive to dark treatments, and unaffected by sucrose [Marri 2005a]; isoform GAPCp-1, expression is ubiquitous, but at lower level than expression of cytosolic isoform GAPC-1. Expression in leaf slowly decreases in the dark and is stable in sucrose-treated leaves [Marri 2005a]; up-regulated (GAPDH transcript levels are greatly increased by H2O2 treatment) [Baek 2008]; 72 h cadmium treatment has no stimulating effect on the extractable NADH-specific glyceraldehyde-3-phosphate dehydrogenase activity of whole seedlings [Vescovi 2013]; up-regulated (cadmium induces isoform GAPC1 accumulation in an inactive form. L-buthionine-sulfoximine induces both isoform GAPC1 promoter activity and protein accumulation in the seedling root tips) [Vescovi 2013]; up-regulated (respiration, ATP levels, and the activity of NAD-dependent glyceraldehyde-3-phosphate dehydrogenase are enhanced in Arabidopsis thaliana grown in medium containing 0.1 mM selenium. Addition of an inhibitor of glutathione (GSH) synthesis to the medium abolishes both the Se-dependent growth promotion and enzyme NAD-GAPDH upregulation. Selenate-dependent variation in NAD-GAPDH levels) [Takeda 2015]
Localisation in Arabidopsis thaliana: cytosol (isoform GadC-1) [Marri 2005a]; plastid (isoform GadCp-1) [Marri 2005a]; chloroplast [Zaffagnini 2007, Trost 2006, Munoz-Bertomeu 2009, Anoman 2015, Anoman 2016]; cytosol [Holtgrefe 2008, Rius 2008, Bedhomme 2012, Vescovi 2013, Guo 2014a, Takeda 2015, Guo 2014b, Moreno 2021]; nucleus [Holtgrefe 2008]; nucleus (of protoplast, both isoforms GapC1 and GapC2) [Holtgrefe 2008]; protoplast [Holtgrefe 2008]; plastid [Munoz-Bertomeu 2009]; nucleus (relocalization of GAPC1 to the nucleus is induced by calcium stress) [Vescovi 2013]; chloroplast (plastidial glycolytic isoform 2 of glyceraldehyde-3-phosphate dehydrogenase, GAPCp2) [Anoman 2015]; plastid (plastidial glycolytic isoform 1 of glyceraldehyde-3-phosphate dehydrogenase, GAPCp1) [Anoman 2015]
Source tissue in Arabidopsis thaliana: leaf (expression slowly decreases in the dark and is stable in sucrose-treated leaves) [Marri 2005a]; flower [Holtgrefe 2008]; leaf [Holtgrefe 2008, Anoman 2015, Anoman 2016]; silique [Holtgrefe 2008]; stem [Holtgrefe 2008]; root [Vescovi 2013, Anoman 2015, Anoman 2016]; seedling [Takeda 2015, Moreno 2021]; seed [Guo 2014b]; aerial part [Anoman 2015]; meristem [Anoman 2015]; root tip [Anoman 2016]
Post-translational modification in Arabidopsis thaliana: glutathionylation [Zaffagnini 2007]
Variants in Arabidopsis thaliana: C153S (mutant, having only one cysteine in the catalytic site, is oxidized and glutathionylated similarly to the wild-type enzyme) [Zaffagnini 2007]; C159S (the mutant C159S of the isozyme GapC2 shows decreased specific activity) [Holtgrefe 2008]; GAPC-1 antisense line shows a delay in growth, morpholigical alterations in siliques, and low seed number. Embryo development is altered, showing abortions and empty embryonic sacs in basal and apical siliques, respectively. Mutant shows a decrease in the expression and activity of aconitase and succinate dehydrogenase and reduced levels of pyruvate and several Krebs cycle intermediates, and increased reactive oxygen species levels [Rius 2008]; C149S (the mutant shows 92% activity compared to the wild type enzyme) [Bedhomme 2012]; C149S (about 1% of wild-type activity, residue Cys149 is both essential for catalysis and the only accessible cysteine) [Bedhomme 2012]; C153S (the mutant shows 0.7% activity compared to the wild type enzyme) [Bedhomme 2012]; C153S (residue Cys153 has apparently no role in catalysis, in spite of the proximity in space with catalytic Cys149) [Bedhomme 2012]; C155S (nuclear relocalization of GAPC1 under cadmium-induced oxidative stress is stimulated, rather than inhibited, by mutation of the catalytic cysteine C155) [Vescovi 2013]; knockout or overexpression of GAPC isozymes in Arabidopsis thaliana causing significant changes in the level of intermediates in the glycolytic pathway and the ratios of ATP/ADP and NAD(P)H/NAD(P). Construction of two double knockout seeds by T-DNA insertion showing over 3% of dry weight decrease in oil content compared with that of the wild-type. In transgenic seeds under the constitutive 35S promoter, oil content is increased up to 42% of dry weight compared with 36% in the wild-type and the fatty acid composition is altered. The transgenic lines exhibit decreased fertility. Seed-specific overexpression lines show over 3% increase in seed oil without compromised seed yield or fecundity, phenotypes, overview [Guo 2014b]; construction of enzyme gapcp double mutants, gapcp1gapcp2, under the control of photosynthetic (Rubisco small subunit RBCS2B [RBCS]) or heterotrophic (phosphate transporter PHT1.2 [PHT]) cell-specific promoters [Anoman 2015]; construction of glyceraldehyde-3-phosphate dehydrogenase double mutant gapcp1gapcp2. GAPCp expression in photosynthetic cells of gapcp1-gapcp2 does not complement the growth arrest of the aerial parts of the mutant plants, the lack of GAPCp activity in epidermal cells restricts leaf growth [Anoman 2016]
Variants in Arabidopsis thaliana: generation of a gapc1/gapc2 double mutant that is entirely devoid of the cytosolic GAPC activity and insensitive to Tyr-Asp inhibition of GAPC activity [Moreno 2021]
Subunits in Arabidopsis thaliana: homotetramer [Marri 2005b]; homotetramer (A4-GAPDH) [Zaffagnini 2007]; heteromer (GAPDH-AnBn heteromer of GapA and GapB subunits) [Trost 2006]; homotetramer (GAPDH-A4, homotetramer GapA subunits) [Trost 2006]; enzyme can bind top a partial gene sequence of NADP-dependent malated dehydrogenase EC 1.2.1.37 [Holtgrefe 2008]; x * 40000, SDS-PAGE [Bedhomme 2012]
Molecular weight in Arabidopsis thaliana: 36000 Da (monomer, determined by SDS-PAGE) [Marri 2005b]; 120000 Da (tetramer, determined by gel filtration) [Marri 2005b]; 40000 Da (x * 40000, SDS-PAGE) [Bedhomme 2012]
pH optimum in Arabidopsis thaliana: 7.9 (activity assay) [Zaffagnini 2007]; 8 (assay at) [Takeda 2015]
Temperature optimum in Arabidopsis thaliana: 25 °C (activity assay) [Zaffagnini 2007]; 28 °C (assay at) [Takeda 2015]
Oxidation stability in Arabidopsis thaliana: stable after reactivation and desalting for at least 2 h when incubated in the presence of 20 mM dithiothreitol, but less stable when both, NAD+ and the reductant, are omitted in the pre-incubation assays, under this condition the enzymes seem to be very sensitive towards traces of oxygen in the media, but upon addition of 20 mM dithiothritol after 1 h, the full activity is restored [Holtgrefe 2008]; isoform GapC1 is sensitive to oxidation by 0.05 mM H2O2, which appears to inhibit enzyme activity by converting the thiolate of Cys149 (S) into irreversible oxidized forms (SO2 and SO3) via a labile sulfenate intermediate (SO) [Bedhomme 2012]
Cloning in Arabidopsis thaliana: into the pET28a vector for expression in Escherichia coli BL21DE3 cells, amplificatied in Escherichia coli HB101 cells [Marri 2005b]; for expression in Escherichia coli BL21DE [Zaffagnini 2007]; expressed in Escherichia coli BL21(DE3)pLysS cells [Holtgrefe 2008]; expressed in Escherichia coli BL21(DE3) cells [Bedhomme 2012]; recombinant expression of enzyme gapcp double mutants, gapcp1gapcp2, under the control of photosynthetic (Rubisco small subunit RBCS2B [RBCS]) or heterotrophic (phosphate transporter PHT1.2 [PHT]) cell-specific promoters. Expression of GAPCp1 under the control of RBCS in gapcp1gapcp2 has no significant effect on the metabolite profile or growth in the aerial part (AP). GAPCp1 expression under the control of the PHT promoter clearly affects Arabidopsis thaliana development by increasing the number of lateral roots and having a major effect on AP growth and metabolite profile. Recombinant expression of GFP-tagged isozyme GAPCp1 in Arabidopsis thaliana, quantitative real-time-PCR expression analysis [Anoman 2015]; gene gapc, targeted expression of plastidial glyceraldehyde-3-phosphate dehydrogenase (GAPCp) in a glyceraldehyde-3-phosphate dehydrogenase double mutant background gapcp1gapcp2 [Anoman 2016]
Purification in Arabidopsis thaliana: purification protocol comprises two anion-exchange chromatographic steps and removing of the His tag [Marri 2005b]; ammonium sulfate precipitation and Q-Sepharose column chromatography [Holtgrefe 2008]; native enzyme 142-175fold by ultracentrifugation, ammonium sulfate fractionation, hydrophobic interaction chromatography, ultrafiltration, and gel filtration [Takeda 2015]
Application in Arabidopsis thaliana: agriculture (cadmium-induced stress in seedlings roots induces nitric oxide accumulation, cytosolic oxidation, activation of the GAPC1 promoter, GAPC1 protein accumulation in enzymatically inactive form, and strong relocalization of GAPC1 to the nucleus. All the effects are detected in the same zone of the root tip. In vitro, GAPC1 is inactivated by either nitric oxide donors or hydrogen peroxide, but no inhibition is directly provided by cadmium) [Vescovi 2013]
Names used in Arabidopsis thaliana: GapA (A4 isoform of GAPDH) [Marri 2005b]; GAPDH [Marri 2005b, Zaffagnini 2007, Holtgrefe 2008, Bedhomme 2012, Vescovi 2013, Anoman 2016]; glyceraldehyde-3-phosphate dehydrogenase [Marri 2005b, Zaffagnini 2007, Trost 2006, Anoman 2015, Anoman 2016]; A4-GAPDH [Zaffagnini 2007, Trost 2006]; A4-glyceraldehyde-3-phosphate dehydrogenase [Zaffagnini 2007]; AB-GAPDH [Trost 2006]; GapA [Trost 2006]; GapB (resulting from the fusion of GapA with the C-terminal half of the regulatory peptide CP12) [Trost 2006]; cytosolic NAD-dependent glyceraldehyde 3-P dehydrogenase [Holtgrefe 2008]; GapC1 (isozyme) [Holtgrefe 2008]; GapC2 (isozyme) [Holtgrefe 2008]; GapC-1 [Rius 2008]; At3g04120 [Bedhomme 2012]; GapC1 [Bedhomme 2012, Vescovi 2013, Guo 2014a, Guo 2014b, Moreno 2021]; GapC1 (isoform) [Bedhomme 2012, Vescovi 2013]; GapC2 (isoform) [Vescovi 2013]; NAD-dependent glyceraldehyde-3-phosphate dehydrogenase [Vescovi 2013, Takeda 2015]; GapC2 [Guo 2014a, Guo 2014b, Moreno 2021]; NAD-GAPDH [Takeda 2015]; GAPC [Guo 2014b, Moreno 2021]; GAPCp1 [Anoman 2015]; GAPCp2 [Anoman 2015]; GAPCp [Anoman 2016]; plastidial glyceraldehyde-3-phosphate dehydrogenase [Anoman 2016]; glyceraldehyde 3-phosphate dehydrogenase [Moreno 2021]; phosphorylating NAD+-dependent GAPDH [Moreno 2021]

Protein in Oryctolagus cuniculus: studied in [Scopes 1982, Lambeir 1991, Canellas 1991, Katayama 1984, Scheek 1982, Dagher 1982, Harris 1980, Ovadi 1979, Ghosh 2001, Scheek 1978, Rivera-Nieves 1999, Harris 1976, Amelunxen 1975a, Hill 1975, Greene 1970, McDonald 1993, Mann 1979, Cowan-Jacob 2003, Arutyunova 2003, Svedruzic 2006, Naletova 2006, Sojar 2005, Kuravsky 2007, Shalova 2007, Khanova 2007]; studied in [Blatnik 2008a, Hajdu 2008, Schmalhausen 2007, Nakajima 2007, Holtgrefe 2008, Van Meter 2008, Naletova 2008, Jarczowski 2009, Markossian 2010, Chernorizov 2010a, Chernorizov 2010b]; GAPDH (P46406) [Kosova 2015, Svedruzic 2020]
Natural substrates and products in Oryctolagus cuniculus: oxidation of GAPDH could be the signal for binding with nucleic acids and for change of quarternary structure. Theses events could facilitate GAPDH functioning in DNA reparation and tRNA transportation during oxidative stress [Arutyunova 2003]; D-glyceraldehyde 3-phosphate + phosphate + NAD+ -> 3-phospho-D-glyceroyl phosphate + NADH + H+ [Naletova 2006, Chernorizov 2010a, Kosova 2015, Svedruzic 2020]; GAPDH interacts with DNA damages, such as uracil [Kosova 2015]
Substrates and products in Oryctolagus cuniculus: D-glyceraldehyde 3-phosphate + phosphate + NAD+ -> 3-phospho-D-glyceroyl phosphate + NADH [Scopes 1982, Katayama 1984, Ovadi 1979, Ghosh 2001, Scheek 1978, Rivera-Nieves 1999, Harris 1976, Amelunxen 1975a, Hill 1975, Greene 1970, McDonald 1993, Mann 1979, Markossian 2010, Chernorizov 2010b]; 3-phospho-D-glyceroyl phosphate + NADH <=> D-glyceraldehyde 3-phosphate + phosphate + NAD+ [Lambeir 1991, Scheek 1982, Dagher 1982, Harris 1980]; D-glyceraldehyde 3-phosphate + phosphate + NAD+ <=> 3-phospho-D-glyceroyl phosphate + NADH [Lambeir 1991, Scheek 1982, Dagher 1982, Harris 1980]; D-glyceraldehyde 3-phosphate + phosphate + NAD+ -> 3-phospho-D-glyceroyl phosphate + NADH (hydride transfer is a major rate-limiting step) [Canellas 1991]; D-glyceraldehyde 3-phosphate + N6-(2-carboxyethyl)-NAD+ + phosphate -> 3-phospho-D-glyceroyl phosphate + N6-(2-carboxyethyl)-NADH [Katayama 1984]; D-glyceraldehyde 3-phosphate + poly(ethylene glycol)-bound NAD+ + phosphate -> 3-phospho-D-glyceroyl phosphate + poly(ethylene glycol)-bound NADH [Katayama 1984]; D-glyceraldehyde 3-phosphate + arsenate + NAD+ -> 3-phospho-D-glyceroyl arsenate + NADH [Dagher 1982]; D-glyceraldehyde 3-phosphate + arsenate + NAD+ => 3-phospho-D-glyceroyl arsenate + NADH [Amelunxen 1975a]; D-glyceraldehyde 3-phosphate + 3-acetylpyridine hypoxanthine nucleotide + phosphate -> 3-phospho-D-glyceroyl phosphate + ? (3.2% of activity with NAD+) [Greene 1970]; D-glyceraldehyde 3-phosphate + 3-acetylpyridine NAD+ + phosphate -> 3-phospho-D-glyceroyl phosphate + ? (4.5% of activity with NAD+) [Greene 1970]; D-glyceraldehyde 3-phosphate + thio-NAD+ + phosphate -> 3-phospho-D-glyceroyl phosphate + thio-NADH (9.3% of activity with NAD+) [Greene 1970]; oxidation of SH-groups of the active site of GAPDH enhances its binding with total transfer RNA or with total DNA. Both NAD+ and NADH inhibit GAPDH-RNA or GAPDH-DNA interaction [Arutyunova 2003]; D-glyceraldehyde 3-phosphate + phosphate + NAD+ -> 3-phospho-D-glyceroyl phosphate + NADH + H+ [Kuravsky 2007, Shalova 2007, Khanova 2007, Blatnik 2008a, Hajdu 2008, Nakajima 2007, Holtgrefe 2008]
Cofactors in Oryctolagus cuniculus: NAD+ [Scopes 1982, Lambeir 1991, Canellas 1991, Scheek 1982, Dagher 1982, Harris 1980, Ovadi 1979, Ghosh 2001, Rivera-Nieves 1999, Harris 1976, Amelunxen 1975a, Hill 1975, Greene 1970, McDonald 1993, Mann 1979, Arutyunova 2003, Kuravsky 2007, Shalova 2007, Khanova 2007, Blatnik 2008a, Hajdu 2008, Nakajima 2007, Holtgrefe 2008, Markossian 2010, Chernorizov 2010a]; NAD+ [Kosova 2015, Svedruzic 2020]; NADH (cofactor) [Lambeir 1991, Scheek 1982, Dagher 1982, Harris 1980]; N6-(2-carboxyethyl)-NAD+ (can replace NAD+ as cofactor) [Katayama 1984]; NAD+ (poly(ethylene glycol)-bound NAD+ can replace NAD+ as cofactor) [Katayama 1984]; NAD+ (between three and four molecules of NAD+ bound per tetramer) [Scheek 1978]; 3-acetylpyridine hypoxanthine nucleotide (3.2% of activity with NAD+) [Greene 1970]; 3-acetylpyridine-NAD+ (4.5% of activity with NAD+ as cofactor) [Greene 1970]; thio-NAD+ (9.3% of activity with NAD+) [Greene 1970]; NAD+ the cofactor is bound to two subunits of the tetrameric enzyme, which is consistent with the negative cooperativity of NAD+ binding to this enzyme [Cowan-Jacob 2003]; NADH [Arutyunova 2003, Svedruzic 2006, Naletova 2006]
Inhibitors (-) in Oryctolagus cuniculus: Agaricic acid (0.14 mM, 50% inhibition in absence of NAD+. 2 mM, 35% loss of activity in presence of 0.017 mM NAD+) [Lambeir 1991]; pentalenolactone (irreversible) [Lambeir 1991, Mann 1979]; pyridoxal 5'-phosphate [Ghosh 2001]; Trinitrobenzenesulfonic acid [Ghosh 2001]; sodium nitroprusside (inhibition in presence of NAD+ is due primarily to active-site nitrosylation, covalent binding of NAD+ through a NO-dependent thiol intermediate) [McDonald 1993]; H2O2 [Naletova 2006, Nakajima 2007]; not inhibited by thiorphan and lipopolysaccharide [Shalova 2007]; fumarate (approximately 20% of GAPDH activity is lost by incubation with 0.5 mM fumarate for 24 h, and 100% activity is lost in incubations with 500 mM fumarate at 24 h, NADH in the presence or absence of D-glyceraldehyde 3-phosphate significantly accelerates the inactivation of GAPDH by fumarate) [Blatnik 2008a]; succinate has no effect on enzyme activity [Blatnik 2008a]; N-ethylmaleimide (1 mM completely inactivates the enzyme in 10 min) [Blatnik 2008a]; Fe2+ (in the absence of quercetin, GAPDH can be oxidized by ferrous ions due to the formation of reactive oxygen species according to the following series of reactions) [Schmalhausen 2007]; H2O2 (GAPDH is oxidized by H2O2 which is likely formed due to the spontaneous dismutation of the superoxide anion that is formed during the autooxidation of quercetin that can result in the oxidation of SH-groups of GAPDH) [Schmalhausen 2007]; (E)-4-ethyl-2-[(E)-hydroxyimino]-5-nitro-3-hexenamide (treatment with (E)-4-ethyl-2-[(E)-hydroxyimino]-5-nitro-3-hexenamide between 0.001 and 1 mM induces the oligomerization of GAPDH, dithiothreitol reduces (E)-4-ethyl-2-[(E)-hydroxyimino]-5-nitro-3-hexenamide-induced aggregation in a concentration-dependent manner) [Nakajima 2007]; 1-hydroxy-2-oxo-3,3-bis(2-aminoethyl)-1-triazene [Nakajima 2007]; glutathione (inactivation with 10 mM glutathione is reversible upon addition of 20 mM dithiothreitol) [Holtgrefe 2008]; oxidized glutathione (inactivation, at least partially reversible upon addition of dithiothreitol) [Holtgrefe 2008]; S-nitrosoglutathione (inactivation, at least partially reversible upon addition of dithiothreitol; inactivation with 0.5 mM S-nitrosoglutathione is reversible upon addition of 20 mM dithiothreitol) [Holtgrefe 2008]; monoclonal antibody 8B7 (antibody is specific for glyceraldehyde 3-phosphate dehydrogenase. In lysates of Sf21 cells, the antibody inhibits protein translation, possibly due to inhibition of the binding of glyceraldehyde 3-phosphate dehydrogenase to mRNA and tRNA) [Van Meter 2008]
Inhibitors (-) in Oryctolagus cuniculus: FK506-binding protein 36 (i.e. FKBP36, forms complexes with glyceraldehyde-3-phosphate dehydrogenase and Hsp90. Both proteins bind independently to different sites of the FKBP36 tetratricopeptide repeat domain. The interaction between FKBP36 and GAPDH directly inhibits the catalytic activity of GAPDH) [Jarczowski 2009]; not inhibited by ((R)-mandelyl)-(S)-cysteine [Chernorizov 2010a]; N-(phenoxyacetyl)-L-cysteine (65% inhibition at 0.56 mM) [Chernorizov 2010a]; N-(phenylacetyl)-glutathione (45% inhibition at 0.56 mM) [Chernorizov 2010a]; not inhibitory: N-((R)-mandelyl)-(S)-cysteine [Chernorizov 2010b]; N-(phenoxyacetyl)-L-cysteine (inhibits by forming disulfide bonds with the Cys149 residue in the enzyme active site) [Chernorizov 2010b]; N-(phenylacetyl)-glutathione (inhibits by forming disulfide bonds with the Cys149 residue in the enzyme active site) [Chernorizov 2010b]
KM in Oryctolagus cuniculus: 0.012 mM for NADH [Lambeir 1991]; 0.06 mM for NAD+ [Lambeir 1991]; 0.082 mM for D-glyceraldehyde 3-phosphate [Lambeir 1991]; 0.09 mM for D-glyceraldehyde 3-phosphate [Lambeir 1991, Dagher 1982]; 0.13 mM for 3-phospho-D-glyceroyl phosphate [Lambeir 1991]; 0.0507 mM for NAD+ [Katayama 1984]; 0.0674 mM for N6-(2-carboxyethyl)-NAD+ [Katayama 1984]; 0.0033 mM for NADH [Dagher 1982]; 0.013 mM for NAD+ [Dagher 1982]; activity depends non-linearly on protein concentration in the range 0.00003-0.003 mM. With increasing concentrations the apparently hyperbolic substrate saturation curves turn into sigmoidal ones [Ovadi 1979]; 0.018 mM for NAD+ [Greene 1970]; 0.0435 mM for thio-NAD+ [Greene 1970]; 0.158 mM for 3-acetyl-NAD+ [Greene 1970]; 1.43 mM for 3-acetylpyridine hypoxanthine nucleotide [Greene 1970]
Specific activity in Oryctolagus cuniculus: 97.9 µmol/min/mg [Amelunxen 1975a]; 94 µmol/min/mg [Svedruzic 2006]; 100 µmol/min/mg (purified enzyme) [Holtgrefe 2008]; 101 µmol/min/mg (pH 8.9, 22°C) [Chernorizov 2010b]

References:
[Scopes 1982] Scopes, R.K.; Stoter, A. Purification of all glycolytic enzymes from one muscle extract (1982), Methods Enzymol., 90, 479-490.
[Lambeir 1991] Lambeir, A.M.; Loiseau, A.M.; Kuntz, D.A.; Vellieux, F.M.; Michels, P.A.M.; Opperdoes, F.R. The cytosolic and glycosomal glyceraldehyde-3-phosphate dehydrogenase from Trypanosoma brucei. Kinetic properties and comparison with homologous enzymes (1991), Eur. J. Biochem., 198, 429-435.
[Canellas 1991] Canellas, P.F.; Cleland, W.W. Carbon-13 and deuterium isotope effects on the reaction catalyzed by glyceraldehyde-3-phosphate dehydrogenase (1991), Biochemistry, 30, 8871-8876.
[Katayama 1984] Katayama, N.; Hayakawa, K.; Urabe, I.; Okada, H. Kinetic properties of N6-(2-carboxyethyl)-NAD(H) and poly(ethylene glycol)-bound NAD(H) for alcohol, lactate, malate and glyceraldehyde-3-phosphate dehydrogenase from different organisms (1984), Enzyme Microb. Technol., 6, 538-542.
[Scheek 1982] Scheek, R.M.; Slater, E.C. Glyceraldehyde-3-phosphate dehydrogenase from rabbit muscle (1982), Methods Enzymol., 89, 305-309.
[Dagher 1982] Dagher, S.M.; Deal, W.C. Glyceraldehyde-3-phosphate dehydrogenase from pig liver (1982), Methods Enzymol., 89, 310-316.
[Harris 1980] Harris, J.I.; Hocking, J.D.; Runswick, M.J.; Suzuki, K.; Walker, J.E. D-glyceraldehyde-3-phosphate dehydrogenase. The purification and characterisation of the enzyme from the thermophiles Bacillus stearothermophilus and Thermus aquaticus (1980), Eur. J. Biochem., 108, 535-547.
[Ovadi 1979] Ovadi, J.; Batke, J.; Bartha, F.; Keleti, T. Effect of association-dissociation on the catalytic properties of glyceraldehyde 3-phosphate dehydrogenase (1979), Arch. Biochem. Biophys., 193, 28-33.
[Ghosh 2001] Ghosh, S.; Mukherjee, K.; Ray, M.; Ray, S. Identification of a critical lysine residue at the active site in glyceraldehyde-3-phosphate dehydrogenase of Ehrlich ascites carcinoma cell. Comparison with the rabbit muscle enzyme (2001), Eur. J. Biochem., 268, 6037-6044.
[Scheek 1978] Scheek, R.M.; Slater, E.C. Preparation and properties of rabbit-muscle glyceraldehyde-phosphate dehydrogenase with equal binding parameters for the third and fourth NAD+ molecules (1978), Biochim. Biophys. Acta, 526, 13-24.
[Rivera-Nieves 1999] Rivera-Nieves, J.; Thompson, W.C.; Levine, R.L.; Moss, J. Thiols mediate superoxide-dependent NADH modification of glyceraldehyde-3-phosphate dehydrogenase (1999), J. Biol. Chem., 274, 19525-19531.
[Harris 1976] Harris, J.I.; Waters, M. Glyceraldehyde-3-phosphate dehydrogenase (1976), The Enzymes, 3rd Ed. (Boyer, P. D. , ed. ), 13, 1-49.
[Amelunxen 1975a] Amelunxen, R.E.; Carr, D.O. Glyceraldehyde-3-phosphate dehydrogenase from rabbit muscle-1 (1975), Methods Enzymol., 41, 264-267.
[Hill 1975] Hill, E.J.; Meriwether, B.P.; Harting Park, J. Purification of rabbit muscle glyceraldehyde 3-phosphate dehydrogenase by gel filtration chromatography (1975), Anal. Biochem., 63, 175-182.
[Greene 1970] Greene, F.C.; Feeney, R.E. Properties of muscle glyceraldehyde-3-phosphate dehydrogenase from the cold-adapted antarctic fish Dissostichus mawsoni (1970), Biochim. Biophys. Acta, 220, 430-442.
[McDonald 1993] McDonald, L.J.; Moss, J. Stimulation by nitric oxide of an NAD linkage to glyceraldehyde-3-phosphate dehydrogenase (1993), Proc. Natl. Acad. Sci. USA, 90, 6238-6241.
[Mann 1979] Mann, K.H.; Mecke, D. Inhibition of spinach glyceraldehyde-3-phosphate dehydrogenase by pentalenolactone (1979), Nature, 282, 535-536.
[Cowan-Jacob 2003] Cowan-Jacob, S.W.; Kaufmann, M.; Anselmo, A.N.; Stark, W.; Grutter, M.G. Structure of rabbit-muscle glyceraldehyde-3-phosphate dehydrogenase (2003), Acta Crystallogr. Sect. D, 59, 2218-2227.
[Arutyunova 2003] Arutyunova, E.I.; Danshina, P.V.; Domnina, L.V.; Pleten, A.P.; Muronetz, V.I. Oxidation of glyceraldehyde-3-phosphate dehydrogenase enhances its binding to nucleic acids (2003), Biochem. Biophys. Res. Commun., 307, 547-552.
[Marri 2005a] Marri, L.; Sparla, F.; Pupillo, P.; Trost, P. Co-ordinated gene expression of photosynthetic glyceraldehyde-3-phosphate dehydrogenase, phosphoribulokinase, and CP12 in Arabidopsis thaliana (2005), J. Exp. Bot., 56, 73-80.
[Marri 2005b] Marri, L.; Trost, P.; Pupillo, P.; Sparla, F. Reconstitution and properties of the recombinant glyceraldehyde-3-phosphate dehydrogenase/CP12/phosphoribulokinase supramolecular complex of Arabidopsis (2005), Plant Physiol., 139, 1433-1443.
[Svedruzic 2006] Svedruzic, Z.M.; Spivey, H.O. Interaction between mammalian glyceraldehyde-3-phosphate dehydrogenase and L-lactate dehydrogenase from heart and muscle (2006), Proteins, 63, 501-511.
[Naletova 2006] Naletova, I.N.; Muronetz, V.I.; Schmalhausen, E.V. Unfolded, oxidized, and thermoinactivated forms of glyceraldehyde-3-phosphate dehydrogenase interact with the chaperonin GroEL in different ways (2006), Biochim. Biophys. Acta, 1764, 831-838.
[Zaffagnini 2007] Zaffagnini, M.; Michelet, L.; Marchand, C.; Sparla, F.; Decottignies, P.; Le Marechal, P.; Miginiac-Maslow, M.; Noctor, G.; Trost, P.; Lemaire, S.D. The thioredoxin-independent isoform of chloroplastic glyceraldehyde-3-phosphate dehydrogenase is selectively regulated by glutathionylation (2007), FEBS J., 274, 212-226.
[Sojar 2005] Sojar, H.T.; Genco, R.J. Identification of glyceraldehyde-3-phosphate dehydrogenase of epithelial cells as a second molecule that binds to Porphyromonas gingivalis fimbriae (2005), FEMS Immunol. Med. Microbiol., 45, 25-30.
[Trost 2006] Trost, P.; Fermani, S.; Marri, L.; Zaffagnini, M.; Falini, G.; Scagliarini, S.; Pupillo, P.; Sparla, F. Thioredoxin-dependent regulation of photosynthetic glyceraldehyde-3-phosphate dehydrogenase: autonomous vs. CP12-dependent mechanisms (2006), Photosynth. Res., 89, 263-275.
[Kuravsky 2007] Kuravsky, M.L.; Muronetz, V.I. Somatic and sperm-specific isoenzymes of glyceraldehyde-3-phosphate dehydrogenase: comparative analysis of primary structures and functional features (2007), Biochemistry, 72, 744-749.
[Shalova 2007] Shalova, I.N.; Cechalova, K.; Rehakova, Z.; Dimitrova, P.; Ognibene, E.; Caprioli, A.; Schmalhausen, E.V.; Muronetz, V.I.; Saso, L. Decrease of dehydrogenase activity of cerebral glyceraldehyde-3-phosphate dehydrogenase in different animal models of Alzheimers disease (2007), Biochim. Biophys. Acta, 1770, 826-832.
[Khanova 2007] Khanova, H.A.; Markossian, K.A.; Kleimenov, S.Y.; Levitsky, D.I.; Chebotareva, N.A.; Golub, N.V.; Asryants, R.A.; Muronetz, V.I.; Saso, L.; Yudin, I.K.; Muranov, K.O.; Ostrovsky, M.A.; Kurganov, B.I. Effect of alpha-crystallin on thermal denaturation and aggregation of rabbit muscle glyceraldehyde-3-phosphate dehydrogenase (2007), Biophys. Chem., 125, 521-531.
[Blatnik 2008a] Blatnik, M.; Frizzell, N.; Thorpe, S.R.; Baynes, J.W. Inactivation of glyceraldehyde-3-phosphate dehydrogenase by fumarate in diabetes: formation of S-(2-succinyl)cysteine, a novel chemical modification of protein and possible biomarker of mitochondrial stress (2008), Diabetes, 57, 41-49.
[Hajdu 2008] Hajdu, I.; Bothe, C.; Szilagyi, A.; Kardos, J.; Gal, P.; Zavodszky, P. Adjustment of conformational flexibility of glyceraldehyde-3-phosphate dehydrogenase as a means of thermal adaptation and allosteric regulation (2008), Eur. Biophys. J., 37, 1139-1144.
[Schmalhausen 2007] Schmalhausen, E.V.; Zhlobek, E.B.; Shalova, I.N.; Firuzi, O.; Saso, L.; Muronetz, V.I. Antioxidant and prooxidant effects of quercetin on glyceraldehyde-3-phosphate dehydrogenase (2007), Food Chem. Toxicol., 45, 1988-1993.
[Nakajima 2007] Nakajima, H.; Amano, W.; Fujita, A.; Fukuhara, A.; Azuma, Y.T.; Hata, F.; Inui, T.; Takeuchi, T. The active site cysteine of the proapoptotic protein glyceraldehyde-3-phosphate dehydrogenase is essential in oxidative stress-induced aggregation and cell death (2007), J. Biol. Chem., 282, 26562-26574.
[Holtgrefe 2008] Holtgrefe, S.; Gohlke, J.; Starmann, J.; Druce, S.; Klocke, S.; Altmann, B.; Wojtera, J.; Lindermayr, C.; Scheibe, R. Regulation of plant cytosolic glyceraldehyde 3-phosphate dehydrogenase isoforms by thiol modifications (2008), Physiol. Plant., 133, 211-228.
[Van Meter 2008] Van Meter, K.E.; Stuart, M.K. A monoclonal antibody that inhibits translation in Sf21 cell lysates is specific for glyceraldehyde-3-phosphate dehydrogenase (2008), Arch. Insect Biochem. Physiol., 69, 107-117.
[Naletova 2008] Naletova, I.; Schmalhausen, E.; Kharitonov, A.; Katrukha, A.; Saso, L.; Caprioli, A.; Muronetz, V. Non-native glyceraldehyde-3-phosphate dehydrogenase can be an intrinsic component of amyloid structures (2008), Biochim. Biophys. Acta, 1784, 2052-2058.
[Jarczowski 2009] Jarczowski, F.; Jahreis, G.; Erdmann, F.; Schierhorn, A.; Fischer, G.; Edlich, F. FKBP36 is an inherent multifunctional glyceraldehyde-3-phosphate dehydrogenase inhibitor (2009), J. Biol. Chem., 284, 766-773.
[Baek 2008] Baek, D.; Jin, Y.; Jeong, J.; Lee, H.; Moon, H.; Lee, J.; Shin, D.; Kang, C.; Kim, D.; Nam, J.; Lee, S.; Yun, D. Suppression of reactive oxygen species by glyceraldehyde-3-phosphate dehydrogenase (2008), Phytochemistry, 69, 333-338.
[Rius 2008] Rius, S.P.; Casati, P.; Iglesias, A.A.; Gomez-Casati, D.F. Characterization of Arabidopsis lines deficient in GAPC-1, a cytosolic NAD-dependent glyceraldehyde-3-phosphate dehydrogenase (2008), Plant Physiol., 148, 1655-1667.
[Munoz-Bertomeu 2009] Munoz-Bertomeu, J.; Cascales-Minana, B.; Mulet, J.M.; Baroja-Fernandez, E.; Pozueta-Romero, J.; Kuhn, J.M.; Segura, J.; Ros, R. Plastidial glyceraldehyde-3-phosphate dehydrogenase deficiency leads to altered root development and affects the sugar and amino acid balance in Arabidopsis (2009), Plant Physiol., 151, 541-558.
[Markossian 2010] Markossian, K.A.; Golub, N.V.; Chebotareva, N.A.; Asryants, R.A.; Naletova, I.N.; Muronetz, V.I.; Muranov, K.O.; Kurganov, B.I. Comparative analysis of the effects of alpha-crystallin and GroEL on the kinetics of thermal aggregation of rabbit muscle glyceraldehyde-3-phosphate dehydrogenase (2010), Protein J., 29, 11-25.
[Bedhomme 2012] Bedhomme, M.; Adamo, M.; Marchand, C.H.; Couturier, J.; Rouhier, N.; Lemaire, S.D.; Zaffagnini, M.; Trost, P. Glutathionylation of cytosolic glyceraldehyde-3-phosphate dehydrogenase from the model plant Arabidopsis thaliana is reversed by both glutaredoxins and thioredoxins in vitro (2012), Biochem. J., 445, 337-347.
[Chernorizov 2010a] Chernorizov, K.A.; Elkina, J.L.; Semenyuk, P.I.; Svedas, V.K.; Muronetz, V.I. Novel inhibitors of glyceraldehyde-3-phosphate dehydrogenase: covalent modification of NAD-binding site by aromatic thiols (2010), Biochemistry, 75, 1444-1449.
[Vescovi 2013] Vescovi, M.; Zaffagnini, M.; Festa, M.; Trost, P.; Lo Schiavo, F.; Costa, A. Nuclear accumulation of cytosolic glyceraldehyde-3-phosphate dehydrogenase in cadmium-stressed Arabidopsis roots (2013), Plant Physiol., 162, 333-346.
[Chernorizov 2010b] Chernorizov, K.A.; Elkina, J.L.; Semenyuk, P.I.; Svedas, V.K.; Muronetz, V.I. Novel inhibitors of glyceraldehyde-3-phosphate dehydrogenase: covalent modification of NAD-binding site by aromatic thiols (2010), Biochemistry (Moscow), 75, 1444-1449.
[Guo 2014a] Guo, L.; Ma, F.; Wei, F.; Fanella, B.; Allen, D.; Wang, X. Cytosolic phosphorylating glyceraldehyde-3-phosphate dehydrogenases affect Arabidopsis cellular metabolism and promote seed oil accumulation (2014), Plant Cell, 26, 3023-3035.
[Takeda 2015] Takeda, T.; Fukui, Y. Possible role of NAD-dependent glyceraldehyde-3-phosphate dehydrogenase in growth promotion of Arabidopsis seedlings by low levels of selenium (2015), Biosci. Biotechnol. Biochem., 79, 1579-1586 .
[Kosova 2015] Kosova, A.A.; Khodyreva, S.N.; Lavrik, O.I. Glyceraldehyde-3-phosphate dehydrogenase (GAPDH) interacts with apurinic/apyrimidinic sites in DNA (2015), Mutat. Res., 779, 46-57 .
[Guo 2014b] Guo, L.; Ma, F.; Wei, F.; Fanella, B.; Allen, D.K.; Wang, X. Cytosolic phosphorylating glyceraldehyde-3-phosphate dehydrogenases affect Arabidopsis cellular metabolism and promote seed oil accumulation (2014), Plant Cell, 26, 3023-3035 .
[Anoman 2015] Anoman, A.D.; Munoz-Bertomeu, J.; Rosa-Tellez, S.; Flores-Tornero, M.; Serrano, R.; Bueso, E.; Fernie, A.R.; Segura, J.; Ros, R. Plastidial glycolytic glyceraldehyde-3-phosphate dehydrogenase is an important determinant in the carbon and nitrogen metabolism of heterotrophic cells in Arabidopsis (2015), Plant Physiol., 169, 1619-1637 .
[Anoman 2016] Anoman, A.D.; Flores-Tornero, M.; Rosa-Tellez, S.; Munoz-Bertomeu, J.; Segura, J.; Ros, R. The specific role of plastidial glycolysis in photosynthetic and heterotrophic cells under scrutiny through the study of glyceraldehyde-3-phosphate dehydrogenase (2016), Plant Signal. Behav., 11, e1128614 .
[Svedruzic 2020] Svedruzic, Z.M.; Odorcic, I.; Chang, C.H.; Svedruzic, D. Substrate channeling via a transient protein-protein complex The case of D-glyceraldehyde-3-phosphate dehydrogenase and L-lactate dehydrogenase (2020), Sci. Rep., 10, 10404 .
[Moreno 2021] Moreno, J.C.; Rojas, B.E.; Vicente, R.; Gorka, M.; Matz, T.; Chodasiewicz, M.; Peralta-Ariza, J.S.; Zhang, Y.; Alseekh, S.; Childs, D.; Luzarowski, M.; Nikoloski, Z.; Zarivach, R.; Walther, D.; Hartman, M.D.; Figueroa, C.M.; Iglesias, A.A.; Fernie, A.R.; Skirycz, A. Tyr-Asp inhibition of glyceraldehyde 3-phosphate dehydrogenase affects plant redox metabolism (2021), EMBO J., 40, e106800 .